3 reactions in ModelSEED biochemistry, ordered through shared intermediates.

1. R06510 (rxn04368): Acetyl-CoA + 2 H+ + 2 Malonyl-CoA <=> 3 CoA + 2 CO2 + Triacetate lactone
2. RXN-7405.c (rxn24287): NADPH + Acetyl-CoA + 5 H+ + 4 Malonyl-CoA => H2O + NADP + 5 CoA + 4 CO2 + 6-Hydroxymellein
3. S-Adenosyl-L-methionine:6-hydroxymellein 6-O-methyltransferase (rxn02765): S-Adenosyl-L-methionine + 6-Hydroxymellein <=> S-Adenosyl-homocysteine + H+ + 6-Methoxymellein. EC 2.1.1.108

Name of this MetaCyc pathway: 6-methoxymellein biosynthesis
Classes: Coumarin Biosynthesis; Polyketide Biosynthesis; Phytoalexin Biosynthesis; Phenylpropanoid Derivative Biosynthesis; Secondary Metabolite Biosynthesis